MNXR184099: reaction in the MetaNetX namespace

Reaction: DNA-Ligase-L-lysine-adenylate (MNXM1091485) + 2 H(+) (MNXM1) + 5-Phospho-terminated-DNAs (MNXM488482) = BCCP-monomers (MNXM16230) + A-5-prime-PP-5-prime-DNA (MNXM744169)
Mass and charge balanced.
Compounds:
- DNA-Ligase-L-lysine-adenylate (MNXM1091485; seedM:cpd37258), C16H24N7O7P*2, charge 0, SMILES [*][NH2+][C@@H](CCCCNP(=O)([O-])OC[C@H]1O[C@@H](N2C=NC3=C(N)N=CN=C32)[C@H](O)[C@@H]1O)C([*])=O
- H(+) (MNXM1; mnx:PROTON), H, charge 1, SMILES [H+]
- 5-Phospho-terminated-DNAs (MNXM488482; seedM:cpd22159), C5H7O9P2*2, charge -3, SMILES [*]OP(=O)([O-])O[C@H]1C[C@H]([*])O[C@@H]1COP(=O)([O-])[O-]
- BCCP-monomers (MNXM16230; seedM:cpd22422), C6H14N2O*2, charge 2, SMILES [*][NH2+][C@@H](CCCC[NH3+])C([*])=O
- A-5-prime-PP-5-prime-DNA (MNXM744169; seedM:cpd36107), C15H19N5O15P3*2, charge -3, SMILES [*]OP(=O)([O-])O[C@H]1C[C@H]([*])O[C@@H]1COP(=O)([O-])OP(=O)([O-])OC[C@H]1O[C@@H](N2C=NC3=C(N)N=CN=C32)[C@H](O)[C@@H]1O

The same reaction in each source database:
- ModelSEED rxn41528: 2 H+ + 5-Phospho-terminated-DNAs + DNA-Ligase-L-lysine-adenylate = BCCP-monomers + A-5-prime-PP-5-prime-DNA
